panaxytriol
Homo sapiens, Comparative Toxicogenomics Database, MeSH C057682

Panaxytriol results in increased expression of mRNA:
- CYP2B6, CYP3A4, NR1I3 (PMID 30414935)
- NR1I2 (PMID 30653754)

Panaxytriol results in increased activity of protein:
- AKR1C2, AKR1C3 (PMID 18826220)
- NR1I3 (PMID 30414935)

Panaxytriol results in increased expression of protein:
- CYP3A4, NR1I2 (PMID 30653754)

Panaxytriol affects the localization of protein:
- NCOA1, NR1I2 (PMID 36948264)

Interactions in context:
- 2-(4-morpholinyl)-8-phenyl-4H-1-benzopyran-4-one inhibits the reaction [panaxytriol results in increased activity of AKR1C2 protein] (PMID 18826220)
- Ro 31-8220 inhibits the reaction [panaxytriol results in increased activity of AKR1C2 protein] (PMID 18826220)
- 2-(4-morpholinyl)-8-phenyl-4H-1-benzopyran-4-one inhibits the reaction [panaxytriol results in increased activity of AKR1C3 protein] (PMID 18826220)
- Ro 31-8220 inhibits the reaction [panaxytriol results in increased activity of AKR1C3 protein] (PMID 18826220)
- NR1I3 protein inhibits the reaction [panaxytriol results in increased expression of CYP3A4 mRNA] (PMID 30414935)
- panaxytriol promotes the reaction [NR1I2 protein binds to CYP3A4 promoter] (PMID 36948264)
- panaxytriol promotes the reaction [NR1I3 protein binds to CYP3A4 promoter] (PMID 36948264)
- panaxytriol promotes the reaction [NR1I3 protein results in increased expression of CYP3A4 mRNA] (PMID 30414935)
- panaxytriol promotes the reaction [NR1I2 protein binds to EP300 protein] (PMID 36948264)
- panaxytriol inhibits the reaction [NR1I2 protein binds to HSP90AA1 protein] (PMID 35417848)
- panaxytriol inhibits the reaction [NR1I3 protein binds to HSP90AA1 protein] (PMID 35417848)
- panaxytriol promotes the reaction [NR1I2 protein binds to NCOA1 protein] (PMID 36948264)
- panaxytriol promotes the reaction [NR1I3 protein binds to NCOA1 protein] (PMID 36948264)
- NR1I3 protein inhibits the reaction [panaxytriol results in increased expression of NR1I2 mRNA] (PMID 30414935)
- panaxytriol promotes the reaction [NR1I2 protein binds to RXRA protein] (PMID 35417848)
- NR1I3 protein inhibits the reaction [panaxytriol results in increased expression of NR1I3 mRNA] (PMID 30414935, 30414935)
- panaxytriol promotes the reaction [NR1I3 protein binds to RXRA protein] (PMID 35417848)
